Pathway figure: Peripheral Blood DNA Methylation Signature of Hepatic Fat Reveals a Potential Causal Pathway for Nonalcoholic Fatty Liver Disease
Paper: A Peripheral Blood DNA Methylation Signature of Hepatic Fat Reveals a Potential Causal Pathway for Nonalcoholic Fatty Liver Disease. Jiantao Ma, et al. Diabetes. 2019 May;68(5):1073-1083. PMC6477898, F4
Text mining of the figure suggests these Homo sapiens genes: ABCG1, WAS, TMEM50B, CPT1A

Caption: Three-way association of whole blood–derived DNA methylation level at cg06500161, cg27243685, cg00574958, and cg08309687; whole blood–derived gene expression for ABCG1, CPT1A, and TMEM50B; and CT-derived liver-to-phantom ratio (hepatic fat) in the FHS. Green, positive association; red, inverse association.
